iECDH1ME8569_1439: Nitrogen metabolism
Organism: Escherichia coli DH1
15 reactions and 19 genes.
The model file names no subsystems; reactions are grouped by the subsystem or pathway that their identifiers have in BiGG, VMH, KEGG or MetaCyc, so a group may be only a fragment of its pathway.

reaction | equation | compartment | EC | gene rule | PMID
42A12BOOXpp: 4-(2-Aminoethyl)-1,2-benzenediol:oxygen oxidoreductase(deaminating)(flavin-containing) | Dopamine + H2O + O2 => 3,4-Dihydroxyphenylacetaldehyde + Hydrogen peroxide + Ammonium | periplasm | 1.4.3.4, 1.4.9.2, 1.4.3.21, 1.4.99.4 | tynA | -
ALLTN: Allantoinase | Allantoin + H2O => Allantoate + H+ | cytosol | 3.5.2.5 | allB | -
CBMKr: Carbamate kinase | ATP + CO2 + Ammonium <=> ADP + Carbamoyl phosphate + 2 H+ | cytosol | 2.7.2.2 | ybcF or yahI or yqeA | -
CYNTAH: Cyanate aminohydrolase | Cyanate + 3 H+ + Bicarbonate => 2 CO2 + Ammonium | cytosol | 4.2.1.104 | cynS | -
NHFRBO: NADH:flavorubredoxin oxidoreductase | H+ + NADH + 2 Nitric oxide => H2O + Nitrous oxide + NAD+ | cytosol | 1.7.1.14 | norV and norW | -
NO3R1bpp: Nitrate reductase (Ubiquinol-8) | Nitrate [periplasm] + Ubiquinol-8 [cytosol] => H2O [periplasm] + Nitrite [periplasm] + Ubiquinone-8 [cytosol] | several | - | (napB and napA) and napC and napG and napH | -
NTRIR3pp: Nitrite Reductase (Ubiquinole-8, periplasm) | 2 H+ [periplasm] + Nitrite [periplasm] + 3 Ubiquinol-8 [cytosol] => 2 H2O [periplasm] + Ammonium [periplasm] + 3 Ubiquinone-8 [cytosol] | several | - | nrfA and nrfB and nrfC and nrfD | -
NTRIR4pp: Nitrite Reductase (Menaquinole-8, periplasm) | 2 H+ [periplasm] + 3 Menaquinol 8 [cytosol] + Nitrite [periplasm] => 2 H2O [periplasm] + 3 Menaquinone 8 [cytosol] + Ammonium [periplasm] | several | - | nrfA and nrfB and nrfC and nrfD | -
NO3R2bpp: Nitrate reductase (Menaquinol-8) (periplasm) | Menaquinol 8 [cytosol] + Nitrate [periplasm] => H2O [periplasm] + Menaquinone 8 [cytosol] + Nitrite [periplasm] | several | 1.7.99.4 | (napB and napA) and napC | -
NODOx: Nitric oxide dioxygenase | NADH + 2 Nitric oxide + 2 O2 => H+ + NAD+ + 2 Nitrate | cytosol | 1.14.12.17 | hmp | -
NODOy: Nitric oxide dioxygenase | NADPH + 2 Nitric oxide + 2 O2 => H+ + NADP+ + 2 Nitrate | cytosol | 1.14.12.17 | hmp | -
OXAMTC: Oxamate transcarbamoylase | Oxalureate + Phosphate => Carbamoyl phosphate + Oxamate | cytosol | 2.1.3.5 | - | -
PEAMNOpp: Phenethylamine oxidase | H2O + O2 + Phenethylamine => Hydrogen peroxide + Ammonium + Phenylacetaldehyde | periplasm | 1.4.3.4, 1.4.3.22, 1.4.3.21, 1.4.3.6 | tynA | -
TYROXDApp: Tyramine:oxygen oxidoreductase(deaminating)(flavin-containing) (periplasm) | H2O + O2 + Tyramine => 4-Hydroxyphenylacetaldehyde + Hydrogen peroxide + Ammonium | periplasm | 1.4.3.4, 1.4.3.22, 1.4.9.2, 1.4.3.21, 1.4.99.4 | tynA | -
UGLYCH: Ureidoglycolate hydrolase | H2O + 2 H+ + (-)-Ureidoglycolate => CO2 + Glyoxylate + 2 Ammonium | cytosol | 3.5.3.19, 3.5.1.116 | allA | -